Dnm2: innate immunity interactions
Curated in InnateDB. Organism: Mus musculus.

- Eed physically associates with Dnm2 (physical association). coimmunoprecipitation, stem cell, embryo, PMID 24457600